# 7-Dehydrocholesterol + hn <=> Vitamin D3
KEGG reaction R03311

## Equation
7-Dehydrocholesterol + hn <=> Vitamin D3

## Compounds
* hn (C00205)
* 7-Dehydrocholesterol (C01164, C27H44O)
* Vitamin D3 (C05443, C27H44O)

## Substrate-product pairs
* 7-Dehydrocholesterol / Vitamin D3 (RC00905)

## Pathways
* Steroid biosynthesis (map00100)
* Metabolic pathways (map01100)
* Biosynthesis of secondary metabolites (map01110)

## Modules
* Cholecalciferol biosynthesis (M00103)

## Comment
* Ultraviolet light (UV)
* non-enzymatic

## Cross-references
* RHEA: 36414
